Protein complexes predicted from mass spectrometry experiments, hu.MAP 3.0, confidence level 6 of 6 (1 is the highest)
Organism: Homo sapiens

Complex 13162.1: DDX17, KHSRP, FUBP1, TDRD3
Complex 13163.1: PDPN, IMMP2L, EVA1A, SLC38A7
Complex 13164.1: GIGYF1, DDX6, PUM1, LSM12, CHD6, ATXN2L, TRIM11, DMRTB1, ATXN2, MCRIP2
Complex 13165.1: PLCG1, MAPRE2, MAPRE1, RNF175, ZDHHC1, GAS2L1, CRTAC1, MAPRE3
Complex 13166.1: SLC22A2, SLC20A2
Complex 13167.1: MCRIP1, KATNA1, KATNB1, KATNAL1, KATNBL1
Complex 13168.1: TBPL2, RBP7, TAF1D
Complex 13169.1: PRRT4, PITPNM1, RASSF3, SLC22A15, OSBP2, OSBPL9, OSBPL10, PITPNM3, PITPNM2, OSBPL2, RASSF1
Complex 13170.1: IQGAP3, DMRTB1
Complex 13171.1: ARNT, SIM1, SIM2, NPAS3, ABCC12, ARNT2
Complex 13172.1: REV3L, POLD2, GOLGA1, POLD4
Complex 13173.1: RADX, C5orf34
Complex 13174.1: HORMAD2, MCM9, SAP30BP, MCM8
Complex 13175.1: EIF3CL, EIF3F, EIF3D, EIF3H, EIF3G, EIF3J, EIF3B, EIF3E, EIF4A1, EIF4G2, EIF4G1, EIF3I, EIF3A, EIF4A2, PRRC2B, EIF3M, EIF3C, IBTK, EIF3K, EIF3L
Complex 13176.1: DVL1, KLKB1, GLRA2, ZC2HC1C, ARSH, TSSK1B, GPHN
Complex 13177.1: JAM2, ICA1, PRXL2C, ICA1L, FBF1, TOP1MT, CEP89, CITED2, PICK1, FHOD1
Complex 13178.1: C3AR1, PLD6, MAGEE2, PEX13
Complex 13179.1: POTEB, POTEB3, POTEC, Q86YR6, NME8
Complex 13180.1: DHRS3, CLCN2, ADCY7, CASP6, PIGP, ATP11A, KCNH2, ANO1, TRIM59, SLC4A11, MZB1, CYP4F11, SH2D2A, KCNH7
Complex 13181.1: PLXNB1, HYAL3, FHIT, ARHGAP19, ISG20
Complex 13182.1: TERF1, TERF2, ACD, TINF2, RAMAC, DCLRE1B, POT1, TERF2IP
Complex 13183.1: RAMP2, CYP27C1, SLC25A42, MTFMT
Complex 13184.1: ELAPOR2, PROM1, USF3, ARMH4
Complex 13185.1: APOA2, CC2D2B
Complex 13186.1: CDH17, PTRHD1, FSD1
Complex 13187.1: CLIC3, CSF3
Complex 13188.1: FABP1, TRAT1, GNPNAT1
Complex 13189.1: H2BC21, CGAS, RNF138, PHF8
Complex 13190.1: LIMK2, HSD11B2, LIPE, PPP1R14B
Complex 13191.1: PROC, MGAT2, MOSPD2, UQCC5, MTARC2
Complex 13192.1: LRPAP1, VLDLR
Complex 13193.1: RNF113A, MAP3K7, NR3C2, ZBTB25, SFTPD, TAB1, CARNMT1, TAB3, DCANP1, LENG9, TAB2
Complex 13194.1: KIAA1328, CEP20
Complex 13195.1: ZNF292, SLAMF1
Complex 13196.1: GREB1, DENND6A, DENND6B, RPS6KC1
Complex 13197.1: CD1A, SYPL2, TMEM120A, RNF167
Complex 13198.1: SCN4A, SCN7A, FZD5, XIRP1, SELENOS, FZD8, UTS2R, FZD1, SCN8A
Complex 13199.1: FIBCD1, MAEL
Complex 13200.1: SGCD, DNAJB9
Complex 13201.1: KPNA4, CUX2, GANC
